Herb–compound–target interaction network of V-pharmacopuncture
Network Pharmacology Analysis Reveals Multi-Target Hepatoprotective Mechanisms of a Multi-Component Pharmacopuncture Against Ephedra-Associated Liver Injury with Implications for Mitochondrial Quality Control. Ji Hye Hwang, et al. Medicina (Kaunas). 2026 May;62(5). PMC13208707, F3

Herb–compound–target interaction network of V-pharmacopuncture. The network illustrates the interactions among 8 herbal components (green nodes), bioactive compounds (blue nodes), and 22 liver injury-associated molecular targets (pink nodes). Targets were selected from a curated 71-target dataset based on overlap with drug-induced liver injury (DILI)-related pathways to enhance mechanistic interpretability. Topological analysis revealed a central inflammatory regulatory cluster composed of TNF, IL6, STAT3, and CASP3, representing key signaling nodes involved in inflammatory amplification and hepatocyte survival responses during toxic stress. Additional targets linked to oxidative stress regulation (NFE2L2, HMOX1) and hepatobiliary transport (ABCB11) were integrated within the network, highlighting the multilayered regulatory architecture associated with xenobiotic detoxification and cellular stress adaptation. The network structure demonstrated that multiple VP-derived compounds simultaneously interacted with several targets, consistent with a multi-component and multi-target pharmacological mechanism underlying VP-mediated hepatoprotection

Candidate Homo sapiens genes, from OCR of the figure and alias matching: TNF, STAT3, HMOX1, TGFB1, UGT1A1, NFE2L2, PPARG, SIRT1, IL6, EGFR, CYP7A1, CYP1A1, CYP3A4, CYP1A2, CYP2C8, BCL2, BEVI, PPARA, ABCB1, ABCB11, CASP3
